Phenprocoumon Action Pathway
Source: PathBank, through Pathway Commons. Organism: Homo sapiens.
Genes (11): F13A1, F13B, F3, F7, F8, F9, FGA, FGB, FGG, GGCX, VKORC1
Small molecules (2): phylloquinone; vitamin K epoxide
Pathway Commons derived these pairs by rule from the database's reactions. Any PMIDs belong to those reactions, and may not test the pair.

Network:
- Each of F13A1, F13B changes the state of FGA, FGB, FGG.
- vitamin K epoxide is consumed under control of GGCX; VKORC1 [PMID 23928358, 29581108].
- vitamin K epoxide is used to produce phylloquinone.
- Each of GGCX, VKORC1 controls production of phylloquinone.
- Found in complexes with one another: FGA, FGB, FGG [PMID 19296670].
- Found in complexes with one another: F13A1, F13B [PMID 12524220, 14681455, 27363989].
- Found in complexes with one another: F3, F7 [PMID 7662667, 12787023].
- Found in complexes with one another: F8, F9.